vgll4b (ZFIN:ZDB-GENE-040426-2445)
GO-CAM causal activity model. Organism: Danio rerio.

Annotated activities:
- vgll4b acts causally upstream of or within hippo signaling [PMID 24560909]